Induction of apoptosis
Neuroprotection in Stroke: Past, Present, and Future. Arshad Majid. ISRN Neurol. 2014;2014:515716. PMC3918861, F2

Mechanisms of induction of apoptosis. In the classical pathway, mitochondria release cytochrome C in response to cell stress and damage, leading to activation of caspase 9 and subsequent activation of caspase 3 and other effectors of apoptosis. Alternatively, mitochondria may also release apoptosis-inducing factor (AIF), which leads to apoptosis by a caspase independent mechanism. The death receptor pathway involves the activation of FADD by various cell signal receptors, followed by activation of caspase 8 and the subsequent caspase cascade leading to apoptosis.

Candidate Homo sapiens genes, from OCR of the figure and alias matching: FAS, TRADD, FADD, BAX, BAD, BID
